Class: enzyme

Ligands:
CTA091 (inhibitor, inhibition; pIC50 6.0; human; PMID 15615534)
compound 4d [PMID: 20655626] (inhibitor, inhibition; pIC50 7.2; human; PMID 20655626)

Target: CYP27A1
Family: CYP24, CYP26 and CYP27 families
Genes: human CYP27A1; mouse Cyp27a1; rat Cyp27a1